SEED subsystem: Methionine Degradation

Literature:
Comparative genomics of the methionine metabolism in Gram-positive bacteria: a variety of regulatory systems. Rodionov DA Nucleic acids research 2004, PMID 15215334